Reaction: 3 Hydroxyphenyloctanoyl CoA (MNXM1091831) = Phenyl octa 2 enoyl CoA (MNXM1094014) + H2O (WATER)
Not balanced or not checked.

The same reaction in each source database:
- BiGG: 3 Hydroxyphenyloctanoyl CoA = H2O H2O + Phenyl octa 2 enoyl CoA

Names: 3 hydroxyacyl CoA dehydratase 3 hydroxyphenyloctanoyl CoA

Source identifiers: BiGG ECOAH18
MetaNetX MNXR156092
